EC 1.4.3.4: monoamine oxidase (BRENDA) (part 24 of 32)

Specific activity:
- activities of MAO isozymes in brain regions in presence and absence of dehydroepiandrosterone; Rattus norvegicus [Perez-Neri 2009]
- 0.00004 µmol/min/mg (substrate histamine, at high substrate concentration); Rattus norvegicus [Ochiai 2006]
- 0.00009 µmol/min/mg (substrate beta-phenylethylamine, at low substrate concentration); Rattus norvegicus [Ochiai 2006]
- 0.00011 µmol/min/mg (substrate tyramine, at low substrate concentration); Rattus norvegicus [Ochiai 2006]
- 0.00015 µmol/min/mg (crude extract, at pH 7.0 and 37°C); Avena sativa [Zhang 2012]
- 0.00018 µmol/min/mg (substrate tyramine, at low substrate concentration); Rattus norvegicus [Ochiai 2006]
- 0.00019 µmol/min/mg (substrate benzylamine, at low substrate concentration); Rattus norvegicus [Ochiai 2006]
- 0.00021 µmol/min/mg (substrate beta-phenylethylamine, at low substrate concentration); Rattus norvegicus [Ochiai 2006]
- 0.0003 µmol/min/mg (substrate benzylamine, at low substrate concentration); Rattus norvegicus [Ochiai 2006]
- 0.00036 µmol/min/mg (substrate 1-methylhistamine, at high substrate concentration); Rattus norvegicus [Ochiai 2006]
- 0.00054 µmol/min/mg (substrate benzylamine, at high substrate concentration); Rattus norvegicus [Ochiai 2006]
- 0.00054 µmol/min/mg (substrate histamine, at high substrate concentration); Rattus norvegicus [Ochiai 2006]
- 0.00092 µmol/min/mg (substrate beta-phenylethylamine, at high substrate concentration); Rattus norvegicus [Ochiai 2006]
- 0.00095 µmol/min/mg (substrate 1-methylhistamine, at high substrate concentration); Rattus norvegicus [Ochiai 2006]
- 0.00125 µmol/min/mg (substrate benzylamine, at high substrate concentration); Rattus norvegicus [Ochiai 2006]
- 0.00155 µmol/min/mg (substrate tyramine, at high substrate concentration); Rattus norvegicus [Ochiai 2006]
- 0.00163 µmol/min/mg (substrate beta-phenylethylamine, at high substrate concentration); Rattus norvegicus [Ochiai 2006]
- 0.00175 µmol/min/mg (substrate tyramine, at high substrate concentration); Rattus norvegicus [Ochiai 2006]
- 0.00316 µmol/min/mg (substrate serotonin, at low substrate concentration); Rattus norvegicus [Ochiai 2006]
- 0.0032 µmol/min/mg (crude extract, at pH 7.0 and 37°C); Narcissus tazetta [Cui 2013]
- 0.0046 µmol/min/mg (substrate serotonin, at high substrate concentration); Rattus norvegicus [Ochiai 2006]
- 0.0125 µmol/min/mg; Homo sapiens [Dennick 1977]
- 0.014 µmol/min/mg (substrate: (S)-1,2,3,4-tetrahydro-1-methylisoquinoline, mutant enzyme W230I/W430R, pH and temperature not specified in the publication); Aspergillus niger [Li 2017]
- 0.016 µmol/min/mg (substrate: (S)-2-phenyl-pyrroline, mutant enzyme W230I/W430R, pH and temperature not specified in the publication); Aspergillus niger [Li 2017]
- 0.0161 µmol/min/mg; Rattus norvegicus [Dennick 1977]
- 0.018 µmol/min/mg (substrate: (S)-1,2,3,4-tetrahydro-1-methylisoquinoline, mutant enzyme W230I/T354S/W430R/M242R/Y365V, pH and temperature not specified in the publication); Aspergillus niger [Li 2017]
- 0.02 µmol/min/mg (125fold purified enzyme, at pH 7.0 and 37°C); Avena sativa [Zhang 2012]
- 0.02 µmol/min/mg (substrate: (S)-1,2,3,4-tetrahydro-1-methylisoquinoline, mutant enzyme W230I/T354S/W430R, pH and temperature not specified in the publication); Aspergillus niger [Li 2017]
- 0.02 µmol/min/mg (substrate: (S)-2-phenyl-pyrroline, mutant enzyme W230I/T354S/W430R, pH and temperature not specified in the publication); Aspergillus niger [Li 2017]
- 0.025 µmol/min/mg (cell lysate, in 50 mM potassium phosphate assay buffer (pH 7.5), at 25°C); Rattus norvegicus [Wang 2009b]
- 0.025 µmol/min/mg (substrate: (S)-1,2,3,4-tetrahydro-1-methylisoquinoline, mutant enzyme T354S, pH and temperature not specified in the publication); Aspergillus niger [Li 2017]
- 0.03 µmol/min/mg (substrate: (S)-2-phenyl-pyrroline, mutant enzyme W230I/T354S/W430R/M242R/Y365V, pH and temperature not specified in the publication); Aspergillus niger [Li 2017]
- 0.04 µmol/min/mg (substrate: (S)-2-phenyl-pyrroline, mutant enzyme W230R/W430C, pH and temperature not specified in the publication); Aspergillus niger [Li 2017]
- 0.043 µmol/min/mg (substrate p-tyramine, monoamine oxidase A); Rattus norvegicus [Palaska 2008]
- 0.09 µmol/min/mg (substrate: (S)-2-phenyl-pyrroline, mutant enzyme T354S, pH and temperature not specified in the publication); Aspergillus niger [Li 2017]
- 0.108 µmol/min/mg (substrate: (S)-1,2,3,4-tetrahydro-1-methylisoquinoline, mutant enzyme W230R/W430C, pH and temperature not specified in the publication); Aspergillus niger [Li 2017]
- 0.13 µmol/min/mg (substrate: (S)-2-phenyl-pyrroline, wild-type enzyme, pH and temperature not specified in the publication); Aspergillus niger [Li 2017]
- 0.162 µmol/min/mg (brain enzyme); Poecilia reticulata [Senatori 2009]
- 0.22 µmol/min/mg (substrate: (S)-1,2,3,4-tetrahydro-1-phenylisoquinoline, mutant enzyme W230I/W430R, pH and temperature not specified in the publication); Aspergillus niger [Li 2017]
- 0.23 µmol/min/mg (substrate: (S)-1,2,3,4-tetrahydro-1-phenylisoquinoline, mutant enzyme W230R/W430C, pH and temperature not specified in the publication); Aspergillus niger [Li 2017]
- 0.23 µmol/min/mg (substrate: (S)-2-phenyl-pyrroline, mutant enzyme W230R/W430C/C214L, pH and temperature not specified in the publication); Aspergillus niger [Li 2017]
- 0.243 µmol/min/mg (brain enzyme); Danio rerio [Senatori 2009]
- 0.3 µmol/min/mg (substrate: (S)-1,2,3,4-tetrahydro-1-phenylisoquinoline, mutant enzyme W230I/T354S/W430R, pH and temperature not specified in the publication); Aspergillus niger [Li 2017]
- 0.52 µmol/min/mg (substrate: (S)-1,2,3,4-tetrahydro-1-phenylisoquinoline, mutant enzyme W230R/W430C/C214L, pH and temperature not specified in the publication); Aspergillus niger [Li 2017]
- 0.66 µmol/min/mg (substrate: (S)-1,2,3,4-tetrahydro-1-methylisoquinoline, mutant enzyme W230R/W430C/C214L, pH and temperature not specified in the publication); Aspergillus niger [Li 2017]
- 0.67 µmol/min/mg (substrate: (S)-1,2,3,4-tetrahydro-1-phenylisoquinoline, mutant enzyme W230I/T354S/W430R/M242R/Y365V, pH and temperature not specified in the publication); Aspergillus niger [Li 2017]
- 0.8 µmol/min/mg; Rattus norvegicus [McCauley 1978]
- 1.365 µmol/min/mg (1544fold purified enzyme, at pH 7.0 and 37°C); Narcissus tazetta [Cui 2013]
- 1.42 µmol/min/mg (after purification, isoform MAO A, in 50 mM potassium phosphate assay buffer (pH 7.5), at 25°C); Rattus norvegicus [Wang 2009b]
- 1.42 µmol/min/mg (purified recombinant MAO-A); Rattus norvegicus [Wang 2009b]
- 1.76 µmol/min/mg; Homo sapiens [Li 2002]

Function:
- zMAO exhibits no immuno-chemical cross-reactivity with polyclonal anti-sera raised against human MAO-A; Danio rerio [Arslan 2010]
- drug target (active monoamine oxidase inhibitors represent suitable leads for the development of drugs for neurodegenerative and neuropsychiatric disorders such as Parkinson's disease and depression. Monoamine oxidase inhibitors are also of interest for the treatment of prostate cancer, certain types of cardiomyopathies and Alzheimer's disease); Homo sapiens [Chirkova 2018]
- drug target (inhibitors of MAO-A and MAO-B isozymes are useful as antidepressants and neuroprotectants); Homo sapiens [Herraiz 2018]
- malfunction (abnormal MAO A activity is implicated in several neuropsychiatric disorders, such as depression, autism, and attention deficit hyperactivity disorder, which show sexual dimorphism); Homo sapiens [Wu 2009]
- malfunction (individual polymorphisms of the promoter of MAO-A gene might partly explain the increased vulnerability of maltreated male children for externalizing behaviour, overview); Homo sapiens [van der Vegt 2009]
- malfunction (polymorphisms in the gene encoding MAOA are implicated in autism spectrum disorder,overview); Homo sapiens [Yoo 2009]
- malfunction (the first step of the bioactivation of the Parkinsonian-inducing pro-neurotoxin 1-methyl-4-phenyl-1,2,3,6-tetrahydropyridine, MPTP, is catalyzed by MAO-B, resulting in the ultimate product, 1-methyl-4-phenylpyridinium, a mitochondrial toxin that causes selective degeneration of nigrostriatal dopaminergic neurons in humans and experimental animals); Mus musculus, Homo sapiens [Petzer 2009]
- metabolism (monoamine oxidase (MAO) enzymes catalyze the oxidative deamination of biogenic amines and neurotransmitters and produce ammonia, aldehydes, and hydrogen peroxide which is involved in oxidative processes); Homo sapiens [Herraiz 2018]
- metabolism (monoamine oxidase are key role enzymes in the catabolism of amines like dopamine, norepinephrine, epinephrine, serotonin, and 2-phenylethylamine); Homo sapiens [Maccioni 2010]
- metabolism (monoamine oxidases catalyse the oxidation of neurotransmitter amines and a wide variety of primary, secondary and tertiary amine xenobiotics, including therapeutic drugs. While inhibition of MAO activity in the periphery removes protection from biogenic amines and so is undesirable, inhibition in the brain gives vital antidepressant and behavioural advantages that make MAO a major pharmaceutical target for inhibitor design); Homo sapiens [Ramsay 2018]
- physiological function (MAO A and MAO B play roles in the oxidative catabolism of important amine neurotransmitters including serotonin, dopamine, and epinephrine. Inhibition of MAO B results in a protective effect from this cell-destructive bio-activation. MAO A functions specifically in the oxidative metabolism of serotonin although it also oxidizes dopamine effectively); Mus musculus, Rattus norvegicus, Bos taurus [Edmondson 2009]
- physiological function (MAO A catalyzes the oxidative deamination of monoamine neurotransmitters, such as serotonin, and plays a critically important role in brain development and functions); Homo sapiens [Wu 2009]
- physiological function (MAO maintains physiological level of mediators in the presynaptic nerve terminal. The biological role of MAO is associated with the regulation of the level of mediators in nerve structures and, therefore, with different functions of the nervous system); Todarodes pacificus [Yagodina 2009]
- physiological function (MAO-A and MAO-B play roles in the oxidative catabolism of important amine neurotransmitters including serotonin, dopamine, and epinephrine. Inhibition of MAO-B results in a protective effect from this cell-destructive bio-activation. MAO-A functions specifically in the oxidative metabolism of serotonin although it also oxidizes dopamine effectively); Homo sapiens [Edmondson 2009]
- physiological function (MAO-A eliminates the drug 5-MeO-DMT through oxidative deamination); Mus musculus [Shen 2010]
- physiological function (MAO-A eliminates the drug 5-MeO-DMT through oxidative deamination. MAO-A-mediated deamination is the major metabolic pathway for 5-MeO-DMT); Homo sapiens [Shen 2010]
- physiological function (MAO-Bis implicated in the pathology of neurodegenerative diseases); Papio sp. [Prins 2009]
- physiological function (the enzyme is important in the regulation of serotonin and dopamine levels); Rattus norvegicus [Wang 2011]

Expression:
- down-regulated (Ni2+ and Pb2+ reduce the expression of MAO in brain after exposure over 24 h and 72 h, overview); Danio rerio [Senatori 2009]
- down-regulated (a knockdown of SRY expression substantially reduces both MAO A 2- and 0.24-kb core-promoter activities to below 40% in the transfected cells, overview. R1, i.e. RAM2/CDCA7L/JPO2, a transcription repressor, downregulates MAO A gene expression by competing with Sp1 for binding to Sp1 sites); Homo sapiens [Wu 2009]
- down-regulated (microRNA-142 reduces monoamine oxidase A expression and activity in neuronal cells by downregulating SIRT1); Homo sapiens [Chaudhuri 2013]
- up-regulated (Ni2+ and Pb2+ induce the expression of MAO in brain after exposure over 24 h, but the expression level is normalized after 72 h, overview); Poecilia reticulata [Senatori 2009]
- up-regulated (enzyme activity increases up to day 3 after germination, thereafter decreasing again); Avena sativa [Zhang 2012]
- up-regulated (stable overexpression of SRY in the BE(2)C cell line results in ibncreased MAO-A mRNA and catalytic activity levels, SRY increases MAO A-promoter activity up to 6fold in a concentration-dependent manner, overview. Sp1 synergistically enhances the SRY binding to and activation of the MAO A promoter by interacting and forming a transcriptional regulatory complex with SRY at the MAO A core promoter in vivo, Sp4 activates the MAO A core promoter as Sp1. Sp3 represses this activation by competing with Sp1 and Sp4); Homo sapiens [Wu 2009]

Localisation:
- microsome; Homo sapiens [Shen 2010]
- mitochondrial membrane (outer); Rattus norvegicus [Wang 2009b]
- mitochondrial membrane (outer, membrane may have a role in controlling substrate binding, C-terminal transmembrane helix protrudes from each monomer and anchors the protein to the membrane, several apolar loops exposed on the protein surface are located in proximity of the C-terminal helix, providing additional membrane-binding interactions); Homo sapiens [Binda 2004a]
- mitochondrial outer membrane; Homo sapiens, Rattus norvegicus, Papio sp., Cyprinus carpio [Newton-Vinson 2000, Ma 2002, Houslay 1974, Stadt 1982, McCauley 1978, Zhou 1995, Herraiz 2005, Edmondson 2004, Binda 2002, Toprakci 2005, Upadhyay 2008c, Upadhyay 2009, Wang 2009a, Milczek 2008, Wang 2009b, Saba 2009, Sugimoto 2010, Pisani 2009, Wang 2011, Ahmad 2018]
- mitochondrial outer membrane (both MAO A and MAO B are membrane-associated enzymes that are located specifically to the outer mitochondrial membrane); Mus musculus, Rattus norvegicus, Bos taurus [Edmondson 2009]
- mitochondrial outer membrane (both MAO-A and MAO-B are membrane-associated enzymes that are located specifically to the outer mitochondrial membrane); Homo sapiens [Edmondson 2009]
- mitochondrial outer membrane (tightly bound); Homo sapiens [Chimenti 2010a]
- mitochondrion; Bos taurus, Sus scrofa, Rattus norvegicus, Homo sapiens, Oryctolagus cuniculus, Macaca fuscata, Papio hamadryas, Mus musculus, Papio sp., Papio anubis, Danio rerio, Coregonus lavaretus ludoga, Katsuwonus pelamis [Erwin 1967, Tipton 1968, Balsa 1991, Oreland 1971, Veryovkina 1972, Akopyan 1972, Dennick 1977, Pearce 1983, Weyler 1985, Inagaki 1986, Youdim 1987, Ramsay 1991b, Husain 1982, Salach 1979, Minamiura 1978, Kuttab 1994, Hirashiki 1995, Hiro 1996, Ucar 2002, Lee 2002, Egashira 2003, Binda 2002, Ucar 2005, Rimoldi 2005, Vlok 2006]
- mitochondrion; further papers [Chimenti 2006a, Chimenti 2006b, Dar 2005, Chimenti 2005, Catto 2006, Bortolato 2008, Pombo 2008, Palaska 2008, van den Berg 2007, Ogunrombi 2008, Ke 2008, Chimenti 2008, Olsen 2008, Carotti 2007, La Regina 2007, Ramadan 2007, Lee 2008b, Prins 2009, Zhao 2009, Dunn 2008, Alcaro 2010, Geldenhuys 2010, Manley-King 2009, Goekhan-Kelekci 2009, Strydom 2010]

References:
[Erwin 1967] Erwin, V.G.; Hellerman, L. Mitochondrial monoamine oxidase. I. Purification and characterization of the bovine kidney enzyme (1967), J. Biol. Chem., 242, 4230-4238.
[Tipton 1968] Tipton, K.F. The prosthetic groups of pig brain mitochondrial monoamine oxidase (1968), Biochim. Biophys. Acta, 159, 451-459.
[Newton-Vinson 2000] Newton-Vinson, P.; Hubalek, F.; Edmondson, D.E. High-level expression of human liver monoamine oxidase B in Pichia pastoris (2000), Protein Expr. Purif., 20, 334-345.
[Li 2002] Li, M.; Hubalek, F.; Newton-Vinson, P.; Edmondson, D.E. High-level expression of human liver monoamine oxidase A in Pichia pastoris: comparison with the enzyme expressed in Saccharomyces cerevisiae (2002), Protein Expr. Purif., 24, 152-162.
[Balsa 1991] Balsa, D.; Fernandez-Alverez, E.; Tipton, K.F.; Unzeta, M. Monoamine oxidase inhibitory potencies and selectivities of 2-[N-(2-propynyl)-aminomethyl]-1-methyl indole derivatives (1991), Biochem. Soc. Trans., 19, 215-218.
[Ma 2002] Ma, J.; Ito, A. Tyrosine residues near the FAD binding site are critical for FAD binding and for the maintenance of the stable and active conformation of rat monoamine oxidase A (2002), J. Biochem., 131, 107-111.
[Oreland 1971] Oreland, L. Purification and properties of pig liver mitochondrial monoamine oxidase (1971), Arch. Biochem. Biophys., 146, 410-412.
[Veryovkina 1972] Veryovkina, L.V.; Samed, M.M.A.; Gorkin, V.Z. Mitochondrial monoamine oxidase of rat liver: reversible qualitative alterations in catalytic properties (1972), Biochim. Biophys. Acta, 258, 56-70.
[Houslay 1974] Houslay, M.D.; Tipton, K.F. A kinetic evaluation of monoamine oxidase activity in rat liver mitochondrial outer membranes (1974), Biochem. J., 139, 645-652.
[Akopyan 1972] Akopyan, Z.I.; Kulygina, A.A.; Terzeman, I.I.; Gorkin, V.Z. Induced appearance of adenylate-deaminating activity in highly purified bovine liver mitochondrial monoamine oxidase (1972), Biochim. Biophys. Acta, 289, 44-56.
[Dennick 1977] Dennick, R.G.; Mayer, R.J. Purification and immunochemical characterization of monoamine oxidase from rat and human liver (1977), Biochem. J., 161, 167-174.
[Pearce 1983] Pearce, L.B.; Roth, J.A. Human brain monoamine oxidase: solubilization and kinetics of inhibition by octylglucoside (1983), Arch. Biochem. Biophys., 224, 464-472.
[Stadt 1982] Stadt, M.A.; Banks, P.A.; Kobes, R.D. Purification of rat liver monoamine oxidase by octyl glucoside extraction and reconstitution (1982), Arch. Biochem. Biophys., 214, 223-230.
[Weyler 1985] Weyler, W.; Salach, J.I. Purification and properties of mitochondrial monoamine oxidase type A from human placenta (1985), J. Biol. Chem., 260, 13199-13207.
[McCauley 1978] McCauley, R. Properties of a monoamine oxidase from rat liver mitochondrial outer membranes (1978), Arch. Biochem. Biophys., 189, 8-13.
[Inagaki 1986] Inagaki, T.; Rao, N.A.; Yagi, K. Modulation by phospholipids of the activity of monoamine oxidase purified from pig liver (1986), J. Biochem., 100, 597-603.
[Youdim 1987] Youdim, M.B.H.; Tenne, M. Assay and purification of liver monoamine oxidase (1987), Methods Enzymol., 142, 617-627.
[Ramsay 1991b] Ramsay, R.R. Kinetic mechanism of monoamine oxidase A (1991), Biochemistry, 30, 4624-4629.
[Husain 1982] Husain, M.; Edmondson, D.E.; Singer, T.P. Kinetic studies on the catalytic mechanism of liver monoamine oxidase (1982), Biochemistry, 21, 595-600.
[Salach 1979] Salach, J.I. Monoamine oxidase from beef liver mitochondria: simplified isolation procedure, properties, and determination of its cysteinyl flavin content (1979), Arch. Biochem. Biophys., 192, 128-137.
[Minamiura 1978] Minamiura, N.; Yasunobu, K.T. Bovine liver monoamine oxidase. A modified purification procedure and preliminary evidence for two subunits and one FAD (1978), Arch. Biochem. Biophys., 189, 481-489.
[Kuttab 1994] Kuttab, S.; Kalgutkar, A.; Castagnoli, N.Jr. Mechanistic studies on the monoamine oxidase B catalyzed oxidation of 1,4-disubstituted tetrahydropyridines (1994), Chem. Res. Toxicol., 7, 740-744.
[Hirashiki 1995] Hirashiki, I.; Ogata, F.; Ito, A. Rat monoamine oxidase B expressed in Escherichia coli has a covalently-bound FAD (1995), Biochem. Mol. Biol. Int., 37, 39-44.
[Zhou 1995] Zhou, B.P.; Lewis, D.A.; Kwan, S.W.; Kirksey, T.J.; Abell, C.W. Mutagenesis at a highly conserved tyrosine in monoamine oxidase B affects FAD incorporation and catalytic activity (1995), Biochemistry, 34, 9526-9531.
[Hiro 1996] Hiro, I.; Tsugeno, Y.; Hirashiki, I.; Ogata, F.; Ito, A. Characterization of rat monoamine oxidase A with noncovalently-bound FAD expressed in yeast cells (1996), J. Biochem., 120, 759-765.
[Herraiz 2005] Herraiz, T.; Chaparro, C. Human monoamine oxidase is inhibited by tobacco smoke: beta-carboline alkaloids act as potent and reversible inhibitors (2005), Biochem. Biophys. Res. Commun., 326, 378-386.
[Edmondson 2004] Edmondson, D.E.; Mattevi, A.; Binda, C.; Li, M.; Hubalek, F. Structure and mechanism of monoamine oxidase (2004), Curr. Med. Chem., 11, 1983-1993.
[Ucar 2002] Ucar, G. Substrate specificities of monoamine oxidase isoforms (2002), FABAD J. Pharm. Sci., 27, 149-156.
[Binda 2004a] Binda, C.; Hubalek, F.; Li, M.; Edmondson, D.E.; Mattevi, A. Crystal structure of human monoamine oxidase B, a drug target enzyme monotopically inserted into the mitochondrial outer membrane (2004), FEBS Lett., 564, 225-228.
[Lee 2002] Lee, Y.; Ling, K.Q.; Lu, X.; Silverman, R.B.; Shepard, E.M.; Dooley, D.M.; Sayre, L.M. 3-Pyrrolines are mechanism-based inactivators of the quinone-dependent amine oxidases but only substrates of the flavin-dependent amine oxidases (2002), J. Am. Chem. Soc., 124, 12135-12143.
[Egashira 2003] Egashira, T.; Takayama, F.; Sakai, K. Inhibition by Zn2+ of A-form monoamine oxidase in monkey brain mitochondria (2003), J. Pharm. Sci., 91, 239-245.
[Binda 2002] Binda, C.; Newton-Vinson, P.; Hubalek, F.; Edmondson, D.E.; Mattevi, A. Structure of human monoamine oxidase B, a drug target for the treatment of neurological disorders (2002), Nat. Struct. Biol., 9, 22-26.
[Ucar 2005] Ucar, G.; Tas, C.; Tuemer, A. Monoamine oxidase inhibitory activities of the scorpion Mesobuthus gibbosus (Buthidae) venom peptides (2005), Toxicon, 45, 43-52.
[Ochiai 2006] Ochiai, Y.; Itoh, K.; Sakurai, E.; Adachi, M.; Tanaka, Y. Substrate selectivity of monoamine oxidase A, monoamine oxidase B, diamine oxidase, and semicarbazide-sensitive amine oxidase in COS-1 expression systems (2006), Biol. Pharm. Bull., 29, 2362-2366.
[Rimoldi 2005] Rimoldi, J.M.; Puppali, S.G.; Isin, E.; Bissel, P.; Khalil, A.; Castagnoli, N. A novel and selective monoamine oxidase B substrate (2005), Bioorg. Med. Chem., 13, 5808-5813.
[Vlok 2006] Vlok, N.; Malan, S.F.; Castagnoli, N.; Bergh, J.J.; Petzer, J.P. Inhibition of monoamine oxidase B by analogues of the adenosine A2A receptor antagonist (E)-8-(3-chlorostyryl)caffeine (CSC) (2006), Bioorg. Med. Chem., 14, 3512-3521.
[Toprakci 2005] Toprakci, M.; Yelekci, K. Docking studies on monoamine oxidase-B inhibitors: estimation of inhibition constants (K(i)) of a series of experimentally tested compounds (2005), Bioorg. Med. Chem. Lett., 15, 4438-4446.
[Chimenti 2006a] Chimenti, F.; Secci, D.; Bolasco, A.; Chimenti, P.; Granese, A.; Carradori, S.; Befani, O.; Turini, P.; Alcaro, S.; Ortuso, F. Synthesis, molecular modeling studies, and selective inhibitory activity against monoamine oxidase of N,N-bis[2-oxo-2H-benzopyran]-3-carboxamides (2006), Bioorg. Med. Chem. Lett., 16, 4135-4140.
[Chimenti 2006b] Chimenti, F.; Bolasco, A.; Manna, F.; Secci, D.; Chimenti, P.; Granese, A.; Befani, O.; Turini, P.; Cirilli, R.; La Torre, F.; Alcaro, S.; Ortuso, F.; Langer, T. Synthesis, biological evaluation and 3D-QSAR of 1,3,5-trisubstituted-4,5-dihydro-(1H)-pyrazole derivatives as potent and highly selective monoamine oxidase A inhibitors (2006), Curr. Med. Chem., 13, 1411-1428.
[Dar 2005] Dar, A.; Khan, K.M.; Ateeq, H.S.; Khan, S.; Rahat, S.; Perveen, S.; Supuran, C.T. Inhibition of monoamine oxidase-A activity in rat brain by synthetic hydrazines: structure-activity relationship (SAR) (2005), J. Enzyme Inhib. Med. Chem., 20, 269-274.
[Chimenti 2005] Chimenti, F.; Maccioni, E.; Secci, D.; Bolasco, A.; Chimenti, P.; Granese, A.; Befani, O.; Turini, P.; Alcaro, S.; Ortuso, F.; Cirilli, R.; La Torre, F.; Cardia, M.C.; Distinto, S. Synthesis, molecular modeling studies, and selective inhibitory activity against monoamine oxidase of 1-thiocarbamoyl-3,5-diaryl-4,5-dihydro-(1H)-pyrazole derivatives (2005), J. Med. Chem., 48, 7113-7122.
[Catto 2006] Catto, M.; Nicolotti, O.; Leonetti, F.; Carotti, A.; Favia, A.D.; Soto-Otero, R.; Mendez-Alvarez, E.; Carotti, A. Structural insights into monoamine oxidase inhibitory potency and selectivity of 7-substituted coumarins from ligand- and target-based approaches (2006), J. Med. Chem., 49, 4912-4925.
[Bortolato 2008] Bortolato, M.; Chen, K.; Shih, J.C. Monoamine oxidase inactivation: From pathophysiology to therapeutics (2008), Adv. Drug Deliv. Rev., 60, 1527-1533.
[Pombo 2008] Pombo, S.; Levy, P.; Bicho, M.; Ismail, F.; Cardoso, J.M. Neuropsychological function and platelet monoamine oxidase activity levels in type I alcoholic patients (2008), Alcohol Alcohol., 43, 423-430.
[Palaska 2008] Palaska, E.; Aydin, F.; Ucar, G.; Erol, D. Synthesis and monoamine oxidase inhibitory activities of 1-thiocarbamoyl-3,5-diphenyl-4,5-dihydro-1H-pyrazole derivatives (2008), Arch. Pharm., 341, 209-215.
[van den Berg 2007] van den Berg, D.; Zoellner, K.R.; Ogunrombi, M.O.; Malan, S.F.; TerreBlanche, G.; Castagnoli, N.; Bergh, J.J.; Petzer, J.P. Inhibition of monoamine oxidase B by selected benzimidazole and caffeine analogues (2007), Bioorg. Med. Chem., 15, 3692-3702.
[Ogunrombi 2008] Ogunrombi, M.O.; Malan, S.F.; Terreblanche, G.; Castagnoli, N.; Bergh, J.J.; Petzer, J.P. Structure-activity relationships in the inhibition of monoamine oxidase B by 1-methyl-3-phenylpyrroles (2008), Bioorg. Med. Chem., 16, 2463-2472.
[Ke 2008] Ke, S.; Li, Z.; Qian, X. 1,3,4-Oxadiazole-3(2H)-carboxamide derivatives as potential novel class of monoamine oxidase (MAO) inhibitors: synthesis, evaluation, and role of urea moiety (2008), Bioorg. Med. Chem., 16, 7565-7572.
[Chimenti 2008] Chimenti, F.; Fioravanti, R.; Bolasco, A.; Manna, F.; Chimenti, P.; Secci, D.; Rossi, F.; Turini, P.; Ortuso, F.; Alcaro, S.; Cardia, M.C. Synthesis, molecular modeling studies and selective inhibitory activity against MAO of N1-propanoyl-3,5-diphenyl-4,5-dihydro-(1H)-pyrazole derivatives (2008), Eur. J. Med. Chem., 43, 2262-2267.
[Olsen 2008] Olsen, H.T.; Stafford, G.I.; van Staden, J.; Christensen, S.B.; Jaeger, A.K. Isolation of the MAO-inhibitor naringenin from Mentha aquatica L (2008), J. Ethnopharmacol., 117, 500-502.
[Carotti 2007] Carotti, A.; Catto, M.; Leonetti, F.; Campagna, F.; Soto-Otero, R.; Mendez-Alvarez, E.; Thull, U.; Testa, B.; Altomare, C. Synthesis and monoamine oxidase inhibitory activity of new pyridazine-, pyrimidine- and 1,2,4-triazine-containing tricyclic derivatives (2007), J. Med. Chem., 50, 5364-5371.
[La Regina 2007] La Regina, G.; Silvestri, R.; Artico, M.; Lavecchia, A.; Novellino, E.; Befani, O.; Turini, P.; Agostinelli, E. New pyrrole inhibitors of monoamine oxidase: synthesis, biological evaluation, and structural determinants of MAO-A and MAO-B selectivity (2007), J. Med. Chem., 50, 922-931.
[Ramadan 2007] Ramadan, Z.B.; Wrang, M.L.; Tipton, K.F. Species differences in the selective inhibition of monoamine oxidase (1-methyl-2-phenylethyl)hydrazine and its potentiation by cyanide (2007), Neurochem. Res., 32, 1783-1790.
[Lee 2008b] Lee, S.A.; Hwang, J.S.; Han, X.H.; Lee, C.; Lee, M.H.; Choe, S.G.; Hong, S.S.; Lee, D.; Lee, M.K.; Hwang, B.Y. Methylpiperate derivatives from Piper longum and their inhibition of monoamine oxidase (2008), Arch. Pharm. Res., 31, 679-683.
[Upadhyay 2008c] Upadhyay, A.K.; Borbat, P.P.; Wang, J.; Freed, J.H.; Edmondson, D.E. Determination of the oligomeric states of human and rat monoamine oxidases in the outer mitochondrial membrane and octyl beta-D-glucopyranoside micelles using pulsed dipolar electron spin resonance spectroscopy (2008), Biochemistry, 47, 1554-1566.
[Upadhyay 2009] Upadhyay, A.K.; Edmondson, D.E. Development of spin-labeled pargyline analogues as specific inhibitors of human monoamine oxidases A and B (2009), Biochemistry, 48, 3928-3935.
[Prins 2009] Prins, L.H.; Petzer, J.P.; Malan, S.F. Synthesis and in vitro evaluation of pteridine analogues as monoamine oxidase B and nitric oxide synthase inhibitors (2009), Bioorg. Med. Chem., 17, 7523-7530.
[Zhao 2009] Zhao, H.; Flamand, V.; Peehl, D.M. Anti-oncogenic and pro-differentiation effects of clorgyline, a monoamine oxidase A inhibitor, on high grade prostate cancer cells (2009), BMC Med. Genomics, 2, 55.
[Senatori 2009] Senatori, O.; Setini, A.; Scirocco, A.; Nicotra, A. Effect of short-time exposures to nickel and lead on brain monoamine oxidase from Danio rerio and Poecilia reticulata (2009), Environ. Toxicol., 24, 309-313.
[Wu 2009] Wu, J.B.; Chen, K.; Li, Y.; Lau, Y.F.; Shih, J.C. Regulation of monoamine oxidase A by the SRY gene on the Y chromosome (2009), FASEB J., 23, 4029-4038.
[Dunn 2008] Dunn, R.V.; Marshall, K.R.; Munro, A.W.; Scrutton, N.S. The pH dependence of kinetic isotope effects in monoamine oxidase A indicates stabilization of the neutral amine in the enzyme-substrate complex (2008), FEBS J., 275, 3850-3858.
[Wang 2009a] Wang, J.; Harris, J.; Mousseau, D.D.; Edmondson, D.E. Mutagenic probes of the role of Ser209 on the cavity shaping loop of human monoamine oxidase A (2009), FEBS J., 276, 4569-4581.
[Milczek 2008] Milczek, E.M.; Bonivento, D.; Binda, C.; Mattevi, A.; McDonald, I.A.; Edmondson, D.E. Structural and mechanistic studies of mofegiline inhibition of recombinant human monoamine oxidase B (2008), J. Med. Chem., 51, 8019-8026.
[Perez-Neri 2009] Perez-Neri, I.; Montes, S.; Rios, C. Inhibitory effect of dehydroepiandrosterone on brain monoamine oxidase activity: in vivo and in vitro studies (2009), Life Sci., 85, 652-656.
[Yoo 2009] Yoo, H.J.; Lee, S.K.; Park, M.; Cho, I.H.; Hyun, S.H.; Lee, J.C.; Yang, S.Y.; Kim, S.A. Family- and population-based association studies of monoamine oxidase A and autism spectrum disorders in Korean (2009), Neurosci. Res., 63, 172-176.
[Petzer 2009] Petzer, J.P.; Castagnoli, N.; Schwarzschild, M.A.; Chen, J.F.; Van der Schyf, C.J. Dual-target-directed drugs that block monoamine oxidase B and adenosine A(2A) receptors for Parkinsons disease (2009), Neurotherapeutics, 6, 141-151.
[Wang 2009b] Wang, J.; Edmondson, D.E. High-level expression and purification of rat monoamine oxidase A (MAO A) in Pichia pastoris: comparison with human MAO A (2009), Protein Expr. Purif., 70, 211-217.
[van der Vegt 2009] van der Vegt, E.J.; Oostra, B.A.; Arias-Vasquez, A.; van der Ende, J.; Verhulst, F.C.; Tiemeier, H. High activity of monoamine oxidase A is associated with externalizing behaviour in maltreated and nonmaltreated adoptees (2009), Psychiatr. Genet., 19, 209-211.
[Saba 2009] Saba, W.; Valette, H.; Peyronneau, M.A.; Bramoulle, Y.; Coulon, C.; Curet, O.; George, P.; Dolle, F.; Bottlaender, M. [(11)C]SL25.1188, a new reversible radioligand to study the monoamine oxidase type B with PET: preclinical characterisation in nonhuman primate (2009), Synapse, 64, 61-69.
[Shen 2010] Shen, H.W.; Wu, C.; Jiang, X.L.; Yu, A.M. Effects of monoamine oxidase inhibitor and cytochrome P450 2D6 status on 5-methoxy-N,N-dimethyltryptamine metabolism and pharmacokinetics (2010), Biochem. Pharmacol., 80, 122-128.
[Edmondson 2009] Edmondson, D.E.; Binda, C.; Wang, J.; Upadhyay, A.K.; Mattevi, A. Molecular and mechanistic properties of the membrane-bound mitochondrial monoamine oxidases (2009), Biochemistry, 48, 4220-4230.
[Alcaro 2010] Alcaro, S.; Gaspar, A.; Ortuso, F.; Milhazes, N.; Orallo, F.; Uriarte, E.; Yanez, M.; Borges, F. Chromone-2- and -3-carboxylic acids inhibit differently monoamine oxidases A and B (2010), Bioorg. Med. Chem. Lett., 20, 2709-2712.
[Geldenhuys 2010] Geldenhuys, W.J.; Darvesh, A.S.; Funk, M.O.; Van der Schyf, C.J.; Carroll, R.T. Identification of novel monoamine oxidase B inhibitors by structure-based virtual screening (2010), Bioorg. Med. Chem. Lett., 20, 5295-5298.
[Manley-King 2009] Manley-King, C.I.; TerreBlanche, G.; Castagnoli, N.; Bergh, J.J.; Petzer, J.P. Inhibition of monoamine oxidase B by N-methyl-2-phenylmaleimides (2009), Bioorg. Med. Chem., 17, 3104-3110.
[Goekhan-Kelekci 2009] Goekhan-Kelekci, N.; Simsek, O.O.; Ercan, A.; Yelekci, K.; Sahin, Z.S.; I?ik, S.; Ucar, G.; Bilgin, A.A. Synthesis and molecular modeling of some novel hexahydroindazole derivatives as potent monoamine oxidase inhibitors (2009), Bioorg. Med. Chem., 17, 6761-6772.
[Strydom 2010] Strydom, B.; Malan, S.F.; Castagnoli, N.; Bergh, J.J.; Petzer, J.P. Inhibition of monoamine oxidase by 8-benzyloxycaffeine analogues (2010), Bioorg. Med. Chem., 18, 1018-1028.
[Chimenti 2010a] Chimenti, F.; Secci, D.; Bolasco, A.; Chimenti, P.; Granese, A.; Carradori, S.; Maccioni, E.; Cardia, M.C.; Yanez, M.; Orallo, F.; Alcaro, S.; Ortuso, F.; Cirilli, R.; Ferretti, R.; Distinto, S.; Kirchmair, J.; Langer, T. Synthesis, semipreparative HPLC separation, biological evaluation, and 3D-QSAR of hydrazothiazole derivatives as human monoamine oxidase B inhibitors (2010), Bioorg. Med. Chem., 18, 5063-5070.
[Sugimoto 2010] Sugimoto, H.; Taguchi, Y.D.; Shibata, K.; Kinemuchi, H. Molecular characteristics of a single and novel form of carp (Cyprinus carpio) monoamine oxidase (2010), Comp. Biochem. Physiol. B, 155, 266-271.
[Yagodina 2009] Yagodina, O. Enzymological characteristic of monoamine oxidase from the visual ganglia of the Pacific squid Todarodes pacificus (2009), Dokl. Biochem. Biophys., 428, 284-287.
[Maccioni 2010] Maccioni, E.; Alcaro, S.; Orallo, F.; Cardia, M.C.; Distinto, S.; Costa, G.; Yanez, M.; Sanna, M.L.; Vigo, S.; Meleddu, R.; Secci, D. Synthesis of new 3-aryl-4,5-dihydropyrazole-1-carbothioamide derivatives. An investigation on their ability to inhibit monoamine oxidase (2010), Eur. J. Med. Chem., 45, 4490-4498.
[Pisani 2009] Pisani, L.; Muncipinto, G.; Miscioscia, T.F.; Nicolotti, O.; Leonetti, F.; Catto, M.; Caccia, C.; Salvati, P.; Soto-Otero, R.; Mendez-Alvarez, E.; Passeleu, C.; Carotti, A. Discovery of a novel class of potent coumarin monoamine oxidase B inhibitors: development and biopharmacological profiling of 7-[(3-chlorobenzyl)oxy]-4-[(methylamino)methyl]-2H-chromen-2-one methanesulfonate (NW-1772) as a highly potent, selective, revers (2009), J. Med. Chem., 52, 6685-6706.
[Arslan 2010] Arslan, B.K.; Edmondson, D.E. Expression of zebrafish (Danio rerio) monoamine oxidase (MAO) in Pichia pastoris: purification and comparison with human MAO A and MAO B (2010), Protein Expr. Purif., 70, 290-297.
[Zhang 2012] Zhang, Y.; Livingstone, J.; Hirasawa, E. Purification and characterisation of monoamine oxidase from Avena sativa (2012), Acta Physiol. Plant., 34, 1411-1419.
[Wang 2011] Wang, J.; Edmondson, D.E. 2H kinetic isotope effects and pH dependence of catalysis as mechanistic probes of rat monoamine oxidase A: comparisons with the human enzyme (2011), Biochemistry, 50, 7710-7717.
[Cui 2013] Cui, Z.; Zhang, Y.; Inoue, H.; Yogo, S.; Hirasawa, E. Purification and molecular analysis of a monoamine oxidase isolated from Narcissus tazetta (2013), Biosci. Biotechnol. Biochem., 77, 1728-1733.
[Chaudhuri 2013] Chaudhuri, A.D.; Yelamanchili, S.V.; Fox, H.S. MicroRNA-142 reduces monoamine oxidase A expression and activity in neuronal cells by downregulating SIRT1 (2013), PLoS ONE, 8, e79579 .
[Ahmad 2018] Ahmad, S.; Zaib, S.; Jalil, S.; Shafiq, M.; Ahmad, M.; Sultan, S.; Iqbal, M.; Aslam, S.; Iqbal, J. Synthesis, characterization, monoamine oxidase inhibition, molecular docking and dynamic simulations of novel 2,1-benzothiazine-2,2-dioxide derivatives (2018), Bioorg. Chem., 80, 498-510 .
[Li 2017] Li, G.; Yao, P.; Gong, R.; Li, J.; Liu, P.; Lonsdale, R.; Wu, Q.; Lin, J.; Zhu, D.; Reetz, M. Simultaneous engineering of an enzymes entrance tunnel and active site The case of monoamine oxidase MAO-N (2017), Chem. Sci., 8, 4093-4099 .
[Chirkova 2018] Chirkova, Z.; Kabanova, M.; Filimonov, S.; Abramov, I.; Petzer, A.; Engelbrecht, I.; Petzer, J.; Yu Suponitsky, K.; Veselovsky, A. An investigation of the monoamine oxidase inhibition properties of pyrrolo[3,4-f]indole-5,7-dione and indole-5,6-dicarbonitrile derivatives (2018), Drug Dev. Res., 79, 81-93 .
[Herraiz 2018] Herraiz, T.; Flores, A.; Fernandez, L. Analysis of monoamine oxidase (MAO) enzymatic activity by high-performance liquid chromatography-diode array detection combined with an assay of oxidation with a peroxidase and its application to MAO inhibitors from foods and plants (2018), J. Chromatogr. B Analyt. Technol. Biomed. Life Sci., 1073, 136-144 .
[Ramsay 2018] Ramsay, R.; Albreht, A. Kinetics, mechanism, and inhibition of monoamine oxidase (2018), J. Neural Transm., 125, 1659-1683 .